Organism: Chloroherpeton thalassium ATCC 35110
Source: RegPrecise 3
Regulator type: RNA regulatory element
Size: 2 genes in 1 operons
Method: comparative genomics reconstruction; positions are relative to the first gene's start codon

Regulated operons:
Operon metY-metX
  Element: TGTCATCAAGAAAGG... at -307 (score 75.6)
  metY (Ctha_1280): O-acetylhomoserine sulfhydrylase (EC 2.5.1.49)
  metX (Ctha_1281): Homoserine O-acetyltransferase (EC 2.3.1.31)

Regulon: SAM regulon
Biological process: Methionine biosynthesis
Effector: S-adenosylmethionine
Regulator family: RF00162
Regulog: SAM - Chlorobiales
